15-methylhexadecasphing-4-enine (cpd40255) in ModelSEED biochemistry

formula C17H36NO2, charge 1; SMILES CC(C)CCCCCCCCC/C=C/[C@@H](O)[C@@H]([NH3+])CO; InChIKey LZKPPSAEINBHRP-KORIGIIASA-O

Synonyms: (2S,3R,4E)-1,3-dihydroxy-15-methylhexadec-4-en-2-aminium; 15-methyl-2-aminohexadec-4-en-1,3-diol; 15-methyl-hexadecasphingosine; 15-methylhexadecasphing-4E-enine; C17 isosphingosine; iso (4E,15-methyl-d16:1) sphingosine

ChEBI 70771

Formed in:
- H2O + H+ + N-acyl-15-methylhexadecasphing-4-enine <=> Carboxylic acid + 15-methylhexadecasphing-4-enine (rxn50301)
- H2O + 15-methylhexadecasphing-4-enine 1-phosphate => Phosphate + 15-methylhexadecasphing-4-enine (rxn50304)
Consumed in:
- ATP + 15-methylhexadecasphing-4-enine <=> ADP + H+ + 15-methylhexadecasphing-4-enine 1-phosphate (rxn50302)
- C26-CoA + 15-methylhexadecasphing-4-enine <=> CoA + H+ + N-acyl-15-methylhexadecasphing-4-enine (rxn50306)